# ModE regulon

Organism: Erwinia carotovora subsp. atroseptica SCRI1043
Source: RegPrecise 3
Regulator type: Transcription factor
Regulation mode: repressor (activator)
Size: 14 genes in 5 operons
Method: comparative genomics reconstruction; positions are relative to the first gene's start codon

Regulated operons:
Operon moaA-moaB-moaC-moaD-moaE
  Site: CGCTATATATTATCTTATATATCG at -256 (score 6.5)
  moaA (ECA2817): Molybdenum cofactor biosynthesis protein MoaA
  moaB (ECA2816): Molybdenum cofactor biosynthesis protein MoaB
  moaC (ECA2815): Molybdenum cofactor biosynthesis protein MoaC
  moaD (ECA2814): Molybdenum cofactor biosynthesis protein MoaD
  moaE (ECA2813): Molybdenum cofactor biosynthesis protein MoaE
Operon yghW
  Site: CGTTATATTATTTAATATATAACG at -44 (score 6.6)
  yghW (ECA0060): hypothetical protein
Operon omp_mod
  Site: CGATATATAAAAAATTACATATCG at -61 (score 6.3)
  omp_mod (ECA3565): predicted TonB dependent outer mebrane transporter for molybdenum
Operon ECA3096-ECA3095-ECA3094-ECA3093
  Site: CGCTGTATTATTTTATATATAACG at -41 (score 6.3)
  ECA3096: putative ABC-transporter periplasmic-binding component
  ECA3095: putative ABC transporter, permease protein
  ECA3094: putative ABC transporter, ATP-binding protein
  ECA3093: putative ABC-transporter, molybdenum-binding periplasmic protein
Operon modA-modB-modC
  Site: CGTTATATTATTATTTACACAACG at -44 (score 6.4)
  modA (ECA1393): Molybdenum ABC transporter, periplasmic molybdenum-binding protein ModA (TC 3.A.1.8.1)
  modB (ECA1394): Molybdenum transport system permease protein ModB (TC 3.A.1.8.1)
  modC (ECA1395): Molybdenum transport ATP-binding protein ModC (TC 3.A.1.8.1)

Biological process: Molybdopterin biosynthesis; Molybdenum homeostasis
Effector: Molybdate
Regulator family: ModE
Regulator locus tag: ECA1391
Regulog: ModE - Enterobacteriales
